Organism: Bos taurus
Type: enzyme
General function: Involved in nucleic acid binding

## Associated metabolites
trans-Aconitic acid

Protein: SAFB protein (gene SAFB, UniProt A5PJP2, BMDBP01695)